Pathway figure: Schematic diagram of the system
Paper: Quantitative real-time pulse oximetry with ultrafast frequency-domain diffuse optics and deep neural network processing. Yanyu Zhao, et al. Biomed Opt Express. 2018 Dec 1;9(12):5997-6008. PMC6491012, F1
Candidate Homo sapiens genes, from OCR of the figure and alias matching: STUB1

Caption: (a) Schematic diagram of the system. A system on a chip (SOC) drives 5 direct digital synthesis boards (DDS) to modulate 5 lasers which were combined and passed through a sample. An optical fiber collected the multiply scattered light, which was detected by an avalanche photo diode (APD). The APD signal was digitized by one channel of an analog to digital converter (ADC). The second channel of the ADC digitized a reference signal from the DDS boards. Each time the system was restarted, a measurement was taken on a calibration phantom (not shown) to calculate the instrument response. (b) Schematic diagram of the signal processing pathway. Items inside the blue box (solid line) were performed on the SOC. Items in the red box (dashed line) were performed on the host computer.
